Curated chemical-gene interactions, Comparative Toxicogenomics Database (part 3 of 7)
Organism: Homo sapiens

- [the compound co-treated with nutlin 3] results in increased secretion of EPS15L1 protein (PMID 38460933)
- [the compound co-treated with nutlin 3] results in increased secretion of EPS8L2 protein (PMID 38460933)
- [the compound co-treated with nutlin 3] results in increased expression of ERAP1 protein (PMID 38460933)
- [the compound co-treated with nutlin 3] results in increased expression of ERAP2 mRNA (PMID 38460933)
- [the compound co-treated with nutlin 3] results in increased secretion of ESD protein (PMID 38460933)
- [the compound co-treated with nutlin 3] results in increased secretion of ETF1 protein (PMID 38460933)
- [the compound co-treated with nutlin 3] results in increased secretion of ETFA protein (PMID 38460933)
- [the compound co-treated with nutlin 3] results in increased secretion of ETFB protein (PMID 38460933)
- [the compound co-treated with nutlin 3] results in increased secretion of ETHE1 protein (PMID 38460933)
- [the compound co-treated with nutlin 3] results in increased expression of ETV7 mRNA (PMID 38460933)
- [the compound co-treated with nutlin 3] results in increased secretion of EWSR1 protein (PMID 38460933)
- [the compound co-treated with nutlin 3] results in increased expression of EXOC3L2 mRNA (PMID 38460933)
- [the compound co-treated with nutlin 3] results in increased secretion of EXOSC6 protein (PMID 38460933)
- [the compound co-treated with nutlin 3] results in increased secretion of EXOSC8 protein (PMID 38460933)
- [the compound co-treated with nutlin 3] results in increased expression of F2RL2 mRNA (PMID 38460933)
- the compound inhibits the reaction [indoleacetic acid results in increased expression of F3 mRNA] (PMID 30324315)
- [the compound co-treated with nutlin 3] results in increased secretion of FABP5 protein (PMID 38460933)
- [the compound co-treated with nutlin 3] results in increased expression of FABP6 mRNA (PMID 38460933)
- [the compound co-treated with nutlin 3] results in increased expression of FADS3 mRNA (PMID 38460933)
- [the compound co-treated with nutlin 3] results in increased expression of FAM105A mRNA (PMID 38460933)
- [the compound co-treated with nutlin 3] results in increased secretion of FAM114A1 protein (PMID 38460933)
- [the compound co-treated with nutlin 3] results in increased secretion of FAM114A2 protein (PMID 38460933)
- [the compound co-treated with nutlin 3] results in increased expression of FAM127C mRNA (PMID 38460933)
- [the compound co-treated with nutlin 3] results in increased expression of FAM134B mRNA (PMID 38460933)
- [the compound co-treated with nutlin 3] results in increased expression of FAM13C mRNA (PMID 38460933)
- [the compound co-treated with nutlin 3] results in increased expression of FAM149A mRNA (PMID 38460933)
- [the compound co-treated with nutlin 3] results in increased expression of FAM198B mRNA (PMID 38460933)
- [the compound co-treated with nutlin 3] results in increased expression of FAM210B mRNA (PMID 38460933)
- [the compound co-treated with nutlin 3] results in increased expression of FAM212A mRNA (PMID 38460933)
- [the compound co-treated with nutlin 3] results in increased expression of FAM214A mRNA (PMID 38460933)
- [the compound co-treated with nutlin 3] results in increased expression of FAM43A mRNA (PMID 38460933)
- [the compound co-treated with nutlin 3] results in increased expression of FAM43B mRNA (PMID 38460933)
- [the compound co-treated with nutlin 3] results in increased expression of FAM46A mRNA (PMID 38460933)
- [the compound co-treated with nutlin 3] results in increased expression of FAM46C mRNA (PMID 38460933)
- [the compound co-treated with nutlin 3] results in increased secretion of FAM50B protein (PMID 38460933)
- [the compound co-treated with nutlin 3] results in increased expression of FAM83H mRNA (PMID 38460933)
- [the compound co-treated with nutlin 3] results in increased secretion of FAM98A protein (PMID 38460933)
- [the compound co-treated with nutlin 3] results in increased expression of FAM98C mRNA (PMID 38460933)
- [the compound co-treated with nutlin 3] results in increased secretion of FARSB protein (PMID 38460933)
- [the compound co-treated with nutlin 3] results in increased expression of FAS mRNA (PMID 38460933)
- [the compound co-treated with nutlin 3] results in increased secretion of FAS protein (PMID 38460933)
- [the compound co-treated with nutlin 3] results in increased secretion of FASN protein (PMID 38460933)
- [the compound co-treated with nutlin 3] results in increased expression of FBLN5 mRNA (PMID 38460933)
- [the compound co-treated with nutlin 3] results in increased expression of FBXO2 mRNA (PMID 38460933)
- [the compound co-treated with nutlin 3] results in increased secretion of FBXO2 protein (PMID 38460933)
- [the compound co-treated with nutlin 3] results in increased expression of FBXO22 protein (PMID 38460933)
- the compound inhibits the reaction [Benzo(a)pyrene results in increased expression of FCAR mRNA] (PMID 21911031)
- [the compound co-treated with nutlin 3] results in increased expression of and results in increased secretion of FDXR protein (PMID 38460933)
- [the compound co-treated with nutlin 3] results in increased expression of FECH protein (PMID 38460933)
- [the compound co-treated with nutlin 3] results in increased expression of FEZ1 mRNA (PMID 38460933)
- [the compound co-treated with nutlin 3] results in increased expression of FGD3 mRNA (PMID 38460933)
- [the compound co-treated with nutlin 3] results in increased expression of FGF18 mRNA (PMID 38460933)
- the compound inhibits the reaction [Sodium Chloride results in increased expression of FGF2 mRNA] (PMID 26800359)
- [the compound co-treated with nutlin 3] results in increased expression of FGFBP3 mRNA (PMID 38460933)
- [the compound co-treated with nutlin 3] results in increased secretion of FHL2 protein (PMID 38460933)
- [the compound co-treated with nutlin 3] results in increased secretion of FIP1L1 protein (PMID 38460933)
- [the compound co-treated with nutlin 3] results in increased expression of FITM2 mRNA (PMID 38460933)
- [the compound co-treated with nutlin 3] results in increased secretion of FKBP1A protein (PMID 38460933)
- [the compound co-treated with nutlin 3] results in increased secretion of FKBP3 protein (PMID 38460933)
- [the compound co-treated with nutlin 3] results in increased secretion of FKBP4 protein (PMID 38460933)
- [the compound co-treated with nutlin 3] results in increased expression of FLNC mRNA (PMID 38460933)
- [the compound co-treated with nutlin 3] results in increased secretion of FLNC protein (PMID 38460933)
- [the compound co-treated with nutlin 3] results in increased expression of FLYWCH1 mRNA (PMID 38460933)
- the compound inhibits the reaction [TGFB2 protein results in increased expression of FN1 mRNA] (PMID 18253093)
- [the compound co-treated with nutlin 3] results in increased expression of and results in increased secretion of FN3KRP protein (PMID 38460933)
- [the compound co-treated with nutlin 3] results in increased expression of FNDC4 mRNA (PMID 38460933)
- [the compound co-treated with nutlin 3] results in increased expression of FNDC5 mRNA (PMID 38460933)
- the compound inhibits the reaction [Hemin results in increased expression of FOS mRNA] (PMID 10381381)
- [the compound co-treated with nutlin 3] results in increased expression of FOXD3 mRNA (PMID 38460933)
- [the compound co-treated with nutlin 3] results in increased expression of FOXS1 mRNA (PMID 38460933)
- [the compound co-treated with nutlin 3] results in increased expression of FRMPD1 mRNA (PMID 38460933)
- [the compound co-treated with nutlin 3] results in increased expression of FRZB mRNA (PMID 38460933)
- [the compound co-treated with nutlin 3] results in increased secretion of FTSJ3 protein (PMID 38460933)
- [the compound co-treated with nutlin 3] results in increased secretion of FUBP1 protein (PMID 38460933)
- [the compound co-treated with nutlin 3] results in increased secretion of FUBP3 protein (PMID 38460933)
- [the compound co-treated with nutlin 3] results in increased secretion of FXN protein (PMID 38460933)
- [the compound co-treated with nutlin 3] results in increased expression of FXYD3 mRNA (PMID 38460933)
- [the compound co-treated with nutlin 3] results in increased secretion of G3BP2 protein (PMID 38460933)
- [the compound co-treated with nutlin 3] results in increased secretion of G6PD protein (PMID 38460933)
- [the compound co-treated with nutlin 3] results in increased expression of GAA mRNA (PMID 38460933)
- [the compound co-treated with nutlin 3] results in increased expression of GABRD mRNA (PMID 38460933)
- [the compound co-treated with nutlin 3] results in increased expression of GADD45A mRNA (PMID 38460933)
- the compound inhibits the reaction [arsenite results in increased expression of GADD45A mRNA] (PMID 17616671)
- [the compound co-treated with nutlin 3] results in increased secretion of GALK1 protein (PMID 38460933)
- the compound inhibits the reaction [Tretinoin results in increased expression of GALM mRNA] (PMID 18052213)
- [the compound co-treated with nutlin 3] results in increased expression of GALNT5 mRNA (PMID 38460933)
- [the compound co-treated with nutlin 3] results in increased expression of GALNT9 mRNA (PMID 38460933)
- [the compound co-treated with nutlin 3] results in increased secretion of GAPDH protein (PMID 38460933)
- [the compound co-treated with nutlin 3] results in increased secretion of GARS1 protein (PMID 38460933)
- Phosphates promotes the reaction [the compound results in increased degradation of GAS6 mRNA] (PMID 20048160)
- [the compound co-treated with nutlin 3] results in increased expression of GAST mRNA (PMID 38460933)
- [the compound co-treated with nutlin 3] results in increased expression of GATA2 mRNA (PMID 38460933)
- [the compound co-treated with nutlin 3] results in increased secretion of GBE1 protein (PMID 38460933)
- [the compound co-treated with nutlin 3] results in increased secretion of GCFC2 protein (PMID 38460933)
- [the compound co-treated with nutlin 3] results in increased expression of GCH1 mRNA (PMID 38460933)
- [the compound co-treated with nutlin 3] results in increased secretion of GCLC protein (PMID 38460933)
- the compound inhibits the reaction [Vitamin K 3 results in increased expression of GCLC mRNA] (PMID 11972604)
- [the compound co-treated with nutlin 3] results in increased secretion of GCLM protein (PMID 38460933)
- [the compound co-treated with nutlin 3] results in increased secretion of GCSH protein (PMID 38460933)
- [the compound co-treated with nutlin 3] results in increased expression of GDF15 mRNA (PMID 38460933)
- the compound inhibits the reaction [Resveratrol results in increased expression of GDF15 mRNA] (PMID 17257620)
- [the compound co-treated with nutlin 3] results in increased secretion of GDI1 protein (PMID 38460933)
- [the compound co-treated with nutlin 3] results in increased secretion of GDI2 protein (PMID 38460933)
- [the compound co-treated with nutlin 3] results in increased expression of GDPD1 mRNA (PMID 38460933)
- [the compound co-treated with nutlin 3] results in increased secretion of GET3 protein (PMID 38460933)
- [the compound co-treated with nutlin 3] results in increased secretion of GFPT1 protein (PMID 38460933)
- [the compound co-treated with nutlin 3] results in increased expression of GFRA1 protein (PMID 38460933)
- [the compound co-treated with nutlin 3] results in increased expression of GGT6 mRNA (PMID 38460933)
- [the compound co-treated with nutlin 3] results in increased expression of GGT8P mRNA (PMID 38460933)
- [the compound co-treated with nutlin 3] results in increased secretion of GINS3 protein (PMID 38460933)
- [the compound co-treated with nutlin 3] results in increased expression of GIPR mRNA (PMID 38460933)
- [the compound co-treated with nutlin 3] results in increased secretion of GIT1 protein (PMID 38460933)
- [the compound co-treated with nutlin 3] results in increased expression of GJA3 mRNA (PMID 38460933)
- [the compound co-treated with nutlin 3] results in increased expression of GJB3 mRNA (PMID 38460933)
- [the compound co-treated with nutlin 3] results in increased expression of GJD3 mRNA (PMID 38460933)
- [the compound co-treated with nutlin 3] results in increased expression of GKN2 mRNA (PMID 38460933)
- [the compound co-treated with nutlin 3] results in increased expression of GLIPR2 mRNA (PMID 38460933)
- [the compound co-treated with nutlin 3] results in increased secretion of GLS protein (PMID 38460933)
- [the compound co-treated with nutlin 3] results in increased expression of GLS2 mRNA (PMID 38460933)
- [the compound co-treated with nutlin 3] results in increased expression of and results in increased secretion of GM2A protein (PMID 38460933)
- [the compound co-treated with nutlin 3] results in increased expression of GM2A mRNA (PMID 38460933)
- [the compound co-treated with nutlin 3] results in increased expression of GMFG mRNA (PMID 38460933)
- [the compound co-treated with nutlin 3] results in increased expression of GNA14 mRNA (PMID 38460933)
- [the compound co-treated with nutlin 3] results in increased expression of GNMT mRNA (PMID 38460933)
- [the compound co-treated with nutlin 3] results in increased secretion of GORASP2 protein (PMID 38460933)
- [the compound co-treated with nutlin 3] results in increased secretion of GOT2 protein (PMID 38460933)
- [the compound co-treated with nutlin 3] results in increased expression of GPD1L mRNA (PMID 38460933)
- [the compound co-treated with nutlin 3] results in increased expression of GPR153 mRNA (PMID 38460933)
- [the compound co-treated with nutlin 3] results in increased expression of GPR3 mRNA (PMID 38460933)
- [the compound co-treated with nutlin 3] results in increased expression of GPR87 mRNA (PMID 38460933)
- [the compound co-treated with nutlin 3] results in increased secretion of GPRC5A protein (PMID 38460933)
- [the compound co-treated with nutlin 3] results in increased expression of GPX1 mRNA (PMID 38460933)
- [the compound co-treated with nutlin 3] results in increased expression of GPX3 mRNA (PMID 38460933)
- [the compound co-treated with nutlin 3] results in increased expression of GRAMD3 mRNA (PMID 38460933)
- [the compound co-treated with nutlin 3] results in increased expression of GRHL3 mRNA (PMID 38460933)
- [the compound co-treated with nutlin 3] results in increased secretion of GRHPR protein (PMID 38460933)
- [the compound co-treated with nutlin 3] results in increased expression of GRIN3B mRNA (PMID 38460933)
- [the compound co-treated with nutlin 3] results in increased expression of GRM8 mRNA (PMID 38460933)
- [the compound co-treated with nutlin 3] results in increased secretion of GSK3A protein (PMID 38460933)
- [the compound co-treated with nutlin 3] results in increased secretion of GSPT1 protein (PMID 38460933)
- [the compound co-treated with nutlin 3] results in increased expression of and results in increased secretion of GSS protein (PMID 38460933)
- the compound inhibits the reaction [Dexamethasone results in increased expression of GSTA1 mRNA] (PMID 28483492)
- [the compound co-treated with nutlin 3] results in increased secretion of GSTP1 protein (PMID 38460933)
- [the compound co-treated with nutlin 3] results in increased secretion of GYG1 protein (PMID 38460933)
- [the compound co-treated with nutlin 3] results in increased secretion of H1-0 protein (PMID 38460933)
- [the compound co-treated with nutlin 3] results in increased secretion of H1-10 protein (PMID 38460933)
- [the compound co-treated with nutlin 3] results in increased secretion of H1-3 protein (PMID 38460933)
- [the compound co-treated with nutlin 3] results in increased secretion of H1-5 protein (PMID 38460933)
- [the compound co-treated with nutlin 3] results in increased expression of H19 mRNA (PMID 38460933)
- [the compound co-treated with nutlin 3] results in increased secretion of H2AC20 protein (PMID 38460933)
- [the compound co-treated with nutlin 3] results in increased secretion of H2AZ2 protein (PMID 38460933)
- [the compound co-treated with nutlin 3] results in increased secretion of H4C1 protein (PMID 38460933)
- [the compound co-treated with nutlin 3] results in increased secretion of HADHA protein (PMID 38460933)
- [the compound co-treated with nutlin 3] results in increased secretion of HAGH protein (PMID 38460933)
- [the compound co-treated with nutlin 3] results in increased expression of HAND1 mRNA (PMID 38460933)
- [the compound co-treated with nutlin 3] results in increased secretion of HARS1 protein (PMID 38460933)
- [the compound co-treated with nutlin 3] results in increased secretion of HBA1 protein (PMID 38460933)
- the compound inhibits the reaction [Sodium Chloride results in increased expression of HBEGF mRNA] (PMID 26800359)
- [the compound co-treated with nutlin 3] results in increased expression of HCN4 mRNA (PMID 38460933)
- [the compound co-treated with nutlin 3] results in increased secretion of HEBP1 protein (PMID 38460933)
- [the compound co-treated with nutlin 3] results in increased expression of HES6 mRNA (PMID 38460933)
- [the compound co-treated with nutlin 3] results in increased secretion of HEXIM1 protein (PMID 38460933)
- [the compound co-treated with nutlin 3] results in increased expression of HEYL mRNA (PMID 38460933)
- the compound inhibits the reaction [Berberine results in increased expression of HGF protein] (PMID 29408570)
- [the compound co-treated with nutlin 3] results in increased secretion of HGS protein (PMID 38460933)
- [the compound co-treated with nutlin 3] results in increased secretion of HIBADH protein (PMID 38460933)
- [the compound co-treated with nutlin 3] results in increased expression of HIC1 mRNA (PMID 38460933)
- [the compound co-treated with nutlin 3] results in increased expression of HID1 mRNA (PMID 38460933)
- the compound inhibits the reaction [Oxygen deficiency results in increased expression of HIF1A protein] (PMID 19958256)
- the compound inhibits the reaction [TNF protein results in increased expression of HIF1A protein] (PMID 12479793)
- [the compound co-treated with nutlin 3] results in increased secretion of HINT1 protein (PMID 38460933)
- [the compound co-treated with nutlin 3] results in increased secretion of HINT2 protein (PMID 38460933)
- [the compound co-treated with nutlin 3] results in increased expression of HLA-DOA mRNA (PMID 38460933)
- [the compound co-treated with nutlin 3] results in increased secretion of HMBS protein (PMID 38460933)
- [the compound co-treated with nutlin 3] results in increased secretion of HMGB1 protein (PMID 38460933)
- [the compound co-treated with nutlin 3] results in increased expression of HMGCLL1 mRNA (PMID 38460933)
- the compound inhibits the reaction [Ammonium Chloride results in increased expression of HMOX1 protein] (PMID 27867098)
- the compound inhibits the reaction [Arsenic Trioxide results in increased expression of HMOX1 mRNA] (PMID 26283888)
- the compound inhibits the reaction [Curcumin results in increased expression of HMOX1 protein] (PMID 18357586)
- the compound inhibits the reaction [ginsenoside Rb1 results in increased expression of HMOX1 mRNA] (PMID 19781563)
- the compound inhibits the reaction [ginsenoside Rb1 results in increased expression of HMOX1 protein] (PMID 19781563)
- the compound inhibits the reaction [Lipid Peroxides results in increased expression of HMOX1 mRNA] (PMID 9808084)
- the compound inhibits the reaction [mevastatin results in increased expression of HMOX1 mRNA] (PMID 39431643)
- the compound inhibits the reaction [mevastatin results in increased expression of HMOX1 protein] (PMID 39431643)
- the compound inhibits the reaction [Nitroprusside results in increased expression of HMOX1 mRNA] (PMID 8764571)
- the compound inhibits the reaction [Oxygen results in increased expression of HMOX1 mRNA] (PMID 9747510)
- the compound inhibits the reaction [Plant Extracts results in increased expression of HMOX1 protein] (PMID 21840424)
- the compound inhibits the reaction [Potassium Dichromate results in increased expression of HMOX1 mRNA] (PMID 18332044)
- the compound inhibits the reaction [Resveratrol results in increased expression of HMOX1 mRNA] (PMID 15588712)
- the compound inhibits the reaction [Ritonavir results in increased expression of HMOX1 mRNA] (PMID 26968795)
- the compound inhibits the reaction [Ritonavir results in increased expression of HMOX1 protein] (PMID 26968795)
- the compound inhibits the reaction [tricarbonyldichlororuthenium (II) dimer results in increased expression of HMOX1 mRNA] (PMID 26385185)
- the compound inhibits the reaction [tricarbonyldichlororuthenium (II) dimer results in increased expression of HMOX1 protein] (PMID 26385185)
- the compound results in decreased susceptibility to [surfactin peptide results in increased expression of HMOX1 mRNA] (PMID 20833156)
- HMOX1 protein inhibits the reaction [the compound results in increased susceptibility to TNF protein] (PMID 11880364)
- NFKBIA protein inhibits the reaction [HMOX1 protein inhibits the reaction [the compound results in increased susceptibility to TNF protein]] (PMID 11880364)
- [the compound co-treated with nutlin 3] results in increased secretion of HNRNPA2B1 protein (PMID 38460933)
- [the compound co-treated with nutlin 3] results in increased secretion of HNRNPA3 protein (PMID 38460933)
- [the compound co-treated with nutlin 3] results in increased secretion of HNRNPC protein (PMID 38460933)
- [the compound co-treated with nutlin 3] results in increased secretion of HNRNPF protein (PMID 38460933)
- [the compound co-treated with nutlin 3] results in increased secretion of HNRNPH1 protein (PMID 38460933)
- [the compound co-treated with nutlin 3] results in increased secretion of HNRNPK protein (PMID 38460933)
- [the compound co-treated with nutlin 3] results in increased secretion of HNRNPM protein (PMID 38460933)
- [the compound co-treated with nutlin 3] results in increased secretion of HNRNPU protein (PMID 38460933)
- [the compound co-treated with nutlin 3] results in increased secretion of HNRNPUL1 protein (PMID 38460933)
- [the compound co-treated with nutlin 3] results in increased secretion of HNRNPUL2 protein (PMID 38460933)
- [the compound co-treated with nutlin 3] results in increased expression of HOXB13 mRNA (PMID 38460933)
- [the compound co-treated with nutlin 3] results in increased expression of HOXC13 mRNA (PMID 38460933)
- [the compound co-treated with nutlin 3] results in increased expression of HPX mRNA (PMID 38460933)
- [the compound co-treated with nutlin 3] results in increased expression of HRAS protein (PMID 38460933)
- the compound promotes the reaction [[Zinostatin co-treated with Glutathione] results in increased cleavage of HRAS gene] (PMID 9345283)
- [the compound co-treated with nutlin 3] results in increased expression of HS3ST6 mRNA (PMID 38460933)
- the compound inhibits the reaction [Bexarotene results in increased expression of HSD11B2 mRNA] (PMID 31927052)
- the compound inhibits the reaction [tributyltin results in increased expression of HSD11B2 mRNA] (PMID 31927052)
- the compound inhibits the reaction [triphenyltin chloride results in increased expression of HSD11B2 mRNA] (PMID 31927052)
- [the compound co-treated with nutlin 3] results in increased secretion of HSD17B10 protein (PMID 38460933)
- [the compound co-treated with nutlin 3] results in increased expression of HSD17B3 mRNA (PMID 38460933)
- [the compound co-treated with nutlin 3] results in increased expression of and results in increased secretion of HSD17B4 protein (PMID 38460933)
- [the compound co-treated with nutlin 3] results in increased expression of HSD17B7P2 mRNA (PMID 38460933)
- the compound inhibits the reaction [sodium arsenite results in increased expression of HSF1 mRNA] (PMID 30309986)
- the compound inhibits the reaction [sodium arsenite results in increased expression of HSF1 protein] (PMID 30309986)
- [the compound co-treated with nutlin 3] results in increased secretion of HSP90AA1 protein (PMID 38460933)
- [the compound co-treated with nutlin 3] results in increased secretion of HSP90AB1 protein (PMID 38460933)
- [the compound co-treated with nutlin 3] results in increased secretion of HSP90AB4P protein (PMID 38460933)
- the compound inhibits the reaction [Dithiothreitol results in increased expression of HSP90B1 mRNA] (PMID 34244458)
- [the compound co-treated with nutlin 3] results in increased secretion of HSPA1B protein (PMID 38460933)
- [the compound co-treated with nutlin 3] results in increased secretion of HSPA2 protein (PMID 38460933)
- [the compound co-treated with nutlin 3] results in increased expression of HSPA4L mRNA (PMID 38460933)
- [the compound co-treated with nutlin 3] results in increased secretion of HSPA4L protein (PMID 38460933)
- [Arsenic Trioxide co-treated with the compound] results in decreased expression of HSPA5 mRNA (PMID 34560123)
- [Arsenic Trioxide co-treated with the compound] results in increased expression of HSPA5 protein (PMID 34560123)
- [the compound co-treated with nutlin 3] results in increased expression of HSPA6 mRNA (PMID 38460933)
- [the compound co-treated with nutlin 3] results in increased secretion of HSPA9 protein (PMID 38460933)
- [the compound co-treated with nutlin 3] results in increased secretion of HSPB1 protein (PMID 38460933)
- [the compound co-treated with nutlin 3] results in increased expression of HSPB8 mRNA (PMID 38460933)
- [the compound co-treated with nutlin 3] results in increased secretion of HSPE1 protein (PMID 38460933)
- [the compound co-treated with nutlin 3] results in increased secretion of HTATIP2 protein (PMID 38460933)
- [the compound co-treated with nutlin 3] results in increased expression of HTRA1 protein (PMID 38460933)
- [the compound co-treated with nutlin 3] results in increased secretion of IARS2 protein (PMID 38460933)

Compound: Dactinomycin (MeSH D003609)
